Pathway figure: Major components of FGF and HH signaling pathways
Paper: Shared Circuitry: Developmental signaling cascades regulate both embryonic and adult coronary vasculature. Kory J. Lavine, et al. Circ Res. ;104(2):159-169. PMC2757940, F2
Candidate Homo sapiens genes, from OCR of the figure and alias matching: FRS2, GRB2, SMO, SUFU

Caption: Major components of FGF and HH signaling pathways. A. The FGF receptor is a single transmembrane domain molecule with an extracellular ligand binding domain (containing three immunoglobulin-like domains, I, II, III) and an intracellular tyrosine kinase domain (TK). FGF ligands interact with immunoglobulin domains I and II. Immunoglobulin domain III is alternatively spliced to encode b and c forms that bind mesenchymal and epithelial FGF ligands, respectively. Heparan sulfate, in the form of a heparan sulfate proteoglycan, serves as a cofactor for FGF binding and receptor activation. Dimerization of the FGF receptor leads to activation of downstream signaling pathways and regulation of target genes. B. The HH receptor, Ptc1, functions to inhibit the multi transmembrane domain protein, Smo, in the absence of ligand. C. In the presence of HH ligand, the inhibitory action of Ptc1 is repressed allowing Smo to activate downstream signaling pathways that ultimately activate Gli transcription factors. Among the targets of the HH signaling pathway are Ptc1 and Gli1.
